# lanepitant
Type: synthetic organic

Targets:
NK1 receptor [TACR1] (antagonist, selective; pKi 9.8-10.0; human; PMID 7473161)
NK1 receptor [TACR1] (antagonist, selective; pIC50 9.8; human; PMID 20533894)